Candidate Homo sapiens genes, from OCR of the figure and alias matching: ATF6, XBP1, EIF2A, ATF4

Caption: Conserved and divergent UPR signaling pathways in animals and plants. Upon ER stress, the chaperone BiP dissociates from the three transmembrane sensors inositol-requiring enzyme 1 (IRE1), PKR-like endoplasmic reticulum kinase (PERK), and activating transcription factor 6 (ATF6) leading to their activation. In the IRE1 pathway, dimerization and autophosphorylation, a function of its cytosolic Ser/Thr kinase domain, allosterically activates the adjacent endoribonuclease (RNase) domain. This RNase domain then performs the unconventional splicing of X-box binding protein 1 (XBP1) mRNA (in animals) or basic leucine zipper transcription factor 60 (bZIP60) mRNA (in plants) and can also initiate regulated IRE1-dependent decay (RIDD) of ER-mRNAs and activate c-Jun N-terminal kinase (JNK) signaling, potentially leading to apoptosis. Concurrently, activated PERK phosphorylates the eukaryotic initiation factor 2α (eIF2α), which inhibits global protein synthesis while selectively promoting the translation of the activating transcription factor 4 (ATF4); notably, no functional PERK homolog has been identified in plants. In the third branch, activated ATF6 translocates to the Golgi apparatus for proteolytic cleavage by S1P and S2P, releasing its cytosolic fragment which acts as a transcription factor; in plants, basic leucine zipper transcription factor 17/18 (bZIP17/28) serve as the functional homologs. Ultimately, the resulting active transcription factors (XBP1s/bZIP60s, ATF4, and the ATF6 fragment) translocate to the nucleus to upregulate a suite of genes aimed at restoring proteostasis, including those involved in protein folding and ERAD
Paper: Hijacking the unfolded protein response (UPR) pathway: Balancing viral infection and host cell survival. Haoyu Chen, et al. J Biol Chem. 2026 Jan;302(1). PMC12800702, F1
Pathway figure: Conserved and divergent UPR signaling pathways in animals and plants
